Diamide
Insecta, Comparative Toxicogenomics Database, MeSH D003958

Effects on cell and tissue processes:
- Diamide analog affects gamma-aminobutyric acid signaling pathway (PMID 25688713)
